Variant: SPAST mutation
KEGG variant 6683v1, Homo sapiens
Type: Loss of function
Gene: SPAST  spastin isoform 1

[Variations]
- mutations; OmimVar: 604277

[Networks]
- Cytoskeleton in neurons (nt06541)

[Diseases]
- Hereditary spastic paraplegia (H00266)

[References]
- Liu Q et al. Molecular and cellular mechanisms of spastin in neural development and disease (Review). Int J Mol Med 48:218 (2021) doi:10.3892/ijmm.2021.5051
- Charvin D et al. Mutations of SPG4 are responsible for a loss of function of spastin, an abundant neuronal protein localized in the nucleus. Hum Mol Genet 12:71-8 (2003) doi:10.1093/hmg/ddg004
